A KEGG ortholog group

Pathways
Spliceosome (map03040)

Functional classification
KEGG Orthology (KO) > Brite Hierarchies > Protein families: genetic information processing > Spliceosome
Enzymes > 5. Isomerases > 5.6  Isomerases altering macromolecular conformation > 5.6.2  Enzymes altering nucleic acid conformation > 5.6.2.7  DEAD-box RNA helicase
Spliceosome > Complex A > U2 snRNP components > U2 related factors
Spliceosome > Complex B > U2 snRNP components > U2 related factors

Name of this ortholog: ATP-dependent RNA helicase DDX46/PRP5
KEGG ortholog K12811
Symbol: DDX46, PRP5
EC: 5.6.2.7

Genes in model organisms
Homo sapiens (human): DDX46
Mus musculus (house mouse): Ddx46
Drosophila melanogaster (fruit fly): Prp5
Caenorhabditis elegans (nematode): ddx-46
Saccharomyces cerevisiae (budding yeast): PRP5
Arabidopsis thaliana (thale cress): AT1G20920, AT3G09620
Rattus norvegicus (rat): Ddx46
Danio rerio (zebrafish): ddx46
Schizosaccharomyces pombe (fission yeast): prp11
Oryza sativa japonica (Japanese rice): 4344682, OsJ_26125

Cross-references
COG: COG0513
GO: 0003724

References
Will CL et al. Characterization of novel SF3b and 17S U2 snRNP proteins, including a human Prp5p homologue and an SF3b DEAD-box protein. EMBO J 21:4978-88 (2002) doi:10.1093/emboj/cdf480
Wang Q et al. Interactions of the yeast SF3b splicing factor. Mol Cell Biol 25:10745-54 (2005) doi:10.1128/MCB.25.24.10745-10754.2005
